UPF3A: pathway-derived functional interactions
Reactome functional interaction network. Organism: Homo sapiens.

- UPF3A is functionally linked, without direction, to [same complex, shared input] EIF4G1, ETF1, FAU, GSPT1, GSPT2, NCBP1, NCBP2, PABPC1, PPP2CA, PPP2R1A, PPP2R2A, RPL10, RPL10A, RPL11, RPL12, RPL13, RPL13A, RPL14, RPL15, RPL17, RPL18, RPL18A, RPL19, RPL21, RPL22, RPL23, RPL23A, RPL24, RPL26, RPL27, RPL27A, RPL28, RPL29, RPL3, RPL30, RPL31, RPL32, RPL34, RPL35, RPL35A, RPL36, RPL36A, RPL37, RPL37A, RPL38, RPL39, RPL4, RPL41, RPL5, RPL6, RPL7, RPL7A, RPL8, RPL9, RPLP0, RPLP1, RPLP2, RPS10, RPS11, RPS12, RPS13, RPS14, RPS15, RPS15A, RPS16, RPS17, RPS18, RPS19, RPS2, RPS20, RPS21, RPS23, RPS24, RPS25, RPS26, RPS27, RPS27A, RPS28, RPS29, RPS3, RPS3A, RPS4X, RPS4Y1, RPS5, RPS6, RPS7, RPS8, RPS9, RPSA, SMG1, SMG5, SMG6, SMG7, SMG8, SMG9, UBA52, UPF1.
- UPF3A is functionally linked, without direction, to [same complex] CASC3, EIF4A3, MAGOH, MAGOHB, RBM8A, RNPS1, UPF2, UPF3B.
- UPF3A is functionally linked, without direction, to [shared input] DCP1A, PNRC2.